guanosine nucleotides degradation II

Organisms with evidence: Aspergillus terricola, Glycine max, Arabidopsis thaliana, Camellia sinensis, Catharanthus roseus, Lupinus luteus, Solanum tuberosum
Source: PlantCyc 17.0

Reaction steps:
1. GMP + H2O => guanosine + phosphate (EC 3.1.3.5; RXN-7609)
   enzyme: 5'-nucleotidase [Solanum tuberosum], gene not recorded; activated by Cu2+, Mg2+; inhibited by adenosine (noncompetitive), Pb2+, phosphate, 3',5'-cyclic GMP (competitive), cyclic-AMP (competitive), Cd2+; evidence: PMID 235999. Note: The potato 5'-nucleotidase has a wide range of substrate specificity. Among those tested, 5'-GMP, 5'-AMP, 3'-AMP, and 5'-IMP are all comparatively good substrates, whereas, ADP, ATP, 2'-AMP and 3'-GMP are poor substrates. In general, purine nucleotides are better substrates than pyrimidine nucleotides. The enzyme is activated by a wide variety of divalent cations. With 5'-GMP as substrate, the effectiveness of activation was Mg2+ > Cu2+, Co2+ > Zn2+ > Fe2+ > Mn2+ > Ni2+. The reaction products, nucleosides and phosphate, are inhibitory. The enzyme is competitively inhibited by cyclic nucleotides. The Ki for cAMP is 3.4 uM, and 0.8 uM for cGMP.
2. guanosine + H2O => D-ribofuranose + guanine (EC 3.2.2.1; RXN0-366)
   enzyme: guanosine nucleosidase [Lupinus luteus], gene not recorded. Note: A partially purified purine nucleosidase from yellow lupin had hydrolytic activity towards inosine, adenosine, guanosine and xanthosine. The highest enzymatic specificity was towards inosine.
3. H+ + H2O + guanine => xanthine + ammonium (EC 3.5.4.3; GUANINE-DEAMINASE-RXN)
   enzyme: guanine deaminase [Camellia sinensis], gene not recorded; inhibited by Zn2+. Note: Guanosine deaminase and guanine deaminase were partially purified from tea leaves. The activity of guanosine deaminase is about 28 times higher than that of guanine deaminase, and that the Km of guanosine deaminase for guanosine is lower than that of guanine deaminase for guanine. These indicate that the conversion of guanosine to xanthosine proceeds faster than the conversion of guanine to xanthine.
4. xanthine + NAD+ + H2O <=> urate + NADH + H+ (EC 1.17.1.4; RXN0-901)
   enzyme: xanthine dehydrogenase [Glycine max], gene not recorded; evidence: PMID 6960807
   enzyme: xanthine dehydrogenase [Arabidopsis thaliana], encoded by AT4G34890; inhibited by allopurinol, potassium cyanide, p-hydroxymercuribenzoate. Note: Arabidopsis has two xanthine dehydrogenase genes, AtXDH1 and AtXDH2 that are tandemly duplicated and highly homologous. Both genes are ubiquitously expressed, with AtXDH1 showing altered transcript level in response to aging, senescence, salt and cold stress, and ABA treatment. Both proteins contain a N-terminal domain for binding of two iron-sulfur clusters of the [2Fe-2S] type, followed by a FAD/NAD binding domain, and a C-terminal Moco binding domain. Heterologous expression and characterization of AtXDH1 indicated it is a strict dehydrogenase, not an oxidase. NAD+ but not molecular oxygen acted as the electron acceptor. The enzyme efficiently catalyzes the oxidation of both hypoxanthine and xanthine.
   enzyme: xanthine dehydrogenase [Arabidopsis thaliana], encoded by AT4G34890. Note: Arabidopsis has two xanthine dehydrogenase genes, AtXDH1 (At4G34890) and AtXDH2 (At4G34900) that are tandemly duplicated and highly homologous. Both genes are ubiquitously expressed, with AtXDH1 showing altered transcript level in response to aging, senescence, salt and cold stress, and ABA treatment. Both proteins contain a N-terminal domain for binding of two iron-sulfur clusters of the [2Fe-2S] type, followed by a FAD/NAD binding domain, and a C-terminal Moco binding domain. Heterologous expression and characterization of AtXDH1 indicated it is a strict dehydrogenase, not an oxidase. NAD+ but not molecular oxygen acted as the electron acceptor. The enzyme efficiently catalyzes the oxidation of both hypoxanthine and xanthine.

Genes (1): AT4G34890

Identifier: PWY-6606
Pathway class: Guanosine Nucleotide Degradation
Part of: superpathway of guanosine nucleotides degradation (plants)
Expected taxonomic range: Fungi; Embryophyta
References: PMID 16665719, 7551735, 16662981, 16666122, 14726515, 14725335

Summary:
General Background The distinction between nucleoside degradation and salvage is not always straight forward. A general rule is that degradation pathways start with the nucleotide forms and convert them to simpler forms, eventually leading to complete mineralization, while salvage pathways start with either the nucleoside or the free base form, and convert those to the nucleotide forms. Nucleotide recycling is achieved by a combination of both types - a nucleotide is partially degraded via a degradation pathway, but the products are shuttled into a salvage pathway rather then towrds complete mineralization. About This Pathway In most plants, purine nucleotides are completely degraded to CO2 and ammonia via the ureides S-allantoin and allantoate. This degradation proceeds via the intermediates xanthine and urate. The initial step of GMP degradation in this pathway is the conversion of GMP to guanosine, which can be degraded to xanthine via guanine. The enzyme that converts guanosine to guanine, guanosine deaminase, has been reported in fungi [PMID 7551735] and green plants. A different route from guanosine to xanthine is described in guanosine nucleotides degradation I. xanthine is converted to urate by xanthine dehydrogenase [PMID 14726515], and the latter is converted to S-allantoin as described in urate degradation to allantoin. This plant/fungal pathway is very similar to that found in mammals. However, mammals do not have the enzyme guanosine deaminase (EC 3.5.4.15) and instead use purine nucleoside phosphorylase (EC 2.4.2.1) [PMID 14725335] (see pathway guanosine nucleotides degradation III).
